microRNA: hsa-miR-6072
Species: Homo sapiens
Database: miRTarBase
Content: experimentally tested microRNA to target interactions; genes are those of the organism named

Weak evidence from HITS-CLIP, PMID 19536157 (29):
HLCS, STX1B, CLTC, TNPO2, ATP2B4, LTB4R2, ABL2, IGDCC3, TBC1D13, HMGCLL1, URM1, TRIM35, TNFRSF1B, ARID3B, CFAP410, GCK, FAM9C, SHROOM4, MRPL45, TMEM178B, PARL, CENPM, ZSWIM9, PLA2G2C, MED28,
TTLL11, SPA17, LINC03040, PCDH17

Weak evidence from HITS-CLIP, PMID 23313552 (2):
- MRPL37 (mitochondrial ribosomal protein L37)
- TM4SF1 (transmembrane 4 L six family member 1)

Weak evidence from HITS-CLIP, PMID 23824327 (40):
- RCOR1 (REST corepressor 1)
- MCUR1 (mitochondrial calcium uniporter regulator 1)
- CRK (CRK proto-oncogene, adaptor protein)
- CEP15 (centrosomal protein 15)
- SLFN12 (schlafen family member 12)
- CXCL12 (C-X-C motif chemokine ligand 12)
- DPH3 (diphthamide biosynthesis 3)
- AHCY (adenosylhomocysteinase)
- LMAN1 (lectin, mannose binding 1)
- RSPH4A (radial spoke head component 4A)
- DNAJA1 (DnaJ heat shock protein family (Hsp40) member A1)
- PIWIL2 (piwi like RNA-mediated gene silencing 2)
- SLFN12L (schlafen family member 12 like)
- PGM3 (phosphoglucomutase 3)
- LRRC57 (leucine rich repeat containing 57)
- SLX4 (SLX4 structure-specific endonuclease subunit)
- VLDLR (very low density lipoprotein receptor)
- ZNF512B (zinc finger protein 512B)
- NCR3LG1 (natural killer cell cytotoxicity receptor 3 ligand 1)
- NPR1 (natriuretic peptide receptor 1)
- GAN (gigaxonin)
- ATXN3L (ataxin 3 like)
- SZRD1 (SUZ RNA binding domain containing 1)
- HMGB1 (high mobility group box 1)
- ZSCAN22 (zinc finger and SCAN domain containing 22)
- DAAM1 (dishevelled associated activator of morphogenesis 1)
- IFTAP (intraflagellar transport associated protein)
- RBM25 (RNA binding motif protein 25)
- ATXN3 (ataxin 3)
- SMAD4 (SMAD family member 4)
- ANKMY1 (ankyrin repeat and MYND domain containing 1)
- ZNF551 (zinc finger protein 551)
- DUSP10 (dual specificity phosphatase 10)
- MAGEB4 (MAGE family member B4)
- CTNNA3 (catenin alpha 3)
- LYRM7 (LYR motif containing 7)
- SLC6A20 (solute carrier family 6 member 20)
- MGAT5 (alpha-1,6-mannosylglycoprotein 6-beta-N-acetylglucosaminyltransferase)
- SMAD2 (SMAD family member 2)
- CAMK2N1 (calcium/calmodulin dependent protein kinase II inhibitor 1)

Weak evidence from HITS-CLIP, PMID 24906430 (2):
- ABLIM1 (actin binding LIM protein 1)
- ERBB2 (erb-b2 receptor tyrosine kinase 2)

Weak evidence from PAR-CLIP, PMID 20371350 (2):
- GREM2 (gremlin 2, DAN family BMP antagonist)
- AKT3 (AKT serine/threonine kinase 3)

Weak evidence from PAR-CLIP, PMID 21572407 (2):
CDC23 PEX2

Weak evidence from PAR-CLIP, PMID 22012620 (1):
- KCNN1 (potassium calcium-activated channel subfamily N member 1)

Weak evidence from PAR-CLIP, PMID 23592263 (4):
AUTS8 DHX33 LIMA1 MIDN

Weak evidence from PAR-CLIP, PMID 26701625 (1):
WASF2

Weak evidence from PAR-CLIP, PMID 27292025 (1):
BSND
